Operon: glnQ to glnP operon
Species: Bacillus subtilis 168
Database: SubtiWiki

Genes in order:
1. glnQ (BSU_27430): glutamine ABC transporter (ATP-binding protein)
2. glnH (BSU_27440): glutamine ABC transporter (binding protein)
3. glnM (BSU_27450): glutamine ABC transporter (membrane protein)
4. glnP (BSU_27460): glutamine ABC transporter (membrane protein)

Sigma factor: sigE
Activated by: tnrA
